Organism: Shewanella baltica (strain OS223)

Member: Elongation factor P, gene efp (Sbal223_2245), UniProt B8E520
  Location: Cytoplasm
  Function: Involved in peptide bond synthesis. Stimulates efficient translation and peptide-bond synthesis on native or reconstituted 70S ribosomes in vitro. Probably functions indirectly by altering the affinity of the ribosome for aminoacyl-tRNA, thus increasing their reactivity as acceptors for peptidyl transferase.
  Evidence for the pathway: by sequence model

Pathway: polypeptide chain elongation (protein biosynthesis) in Shewanella baltica (strain OS223).
